Antigen Processing and Presentation Via Autophagy
Perspectives of Targeting Autophagy as an Adjuvant to Anti-PD-1/PD-L1 Therapy for Colorectal Cancer Treatment. Nasrah ALKhemeiri, et al. Cells. 2025 May;14(10). PMC12110659, F3

Antigen Processing and Presentation Via Autophagy. A multi-step process: (1) A double-membrane structure, called a phagophore, begins to form around cellular components (e.g., proteins, organelles, or pathogens). (2) The phagophore expands and engulfs intracellular materials to form a sealed structure called an autophagosome. (3) Degraded peptides from autophagy are transported into the endoplasmic reticulum (ER) via Transporter Associated with Antigen Processing (TAP) proteins. (4) Inside the ER, peptides are loaded onto MHC class I molecules. (5) Peptide-loaded MHC class II molecules are transported to the cell surface via the secretory pathway. (6) The antigens are displayed on the cell surface for recognition by cytotoxic T-cells (CD8+ T-cells). (7) The peptides generated during autophagy are transferred to MHC class II loading compartments (MIIC), in MIICs, MHC class II molecules bind these peptides. (8) On the cell surface, MHC class II molecules display the autophagy-derived peptides for recognition by helper T-cells (CD4+ T-cells)

Automatic matches of the figure's words to Homo sapiens gene names (unchecked): HLA-C, CD4, TRBV20OR9-2, TRA, TRB, TRD, TRG, CD8A, CD8B, FLNB, USO1, NXF1, SEC14L2, TAP1, TAP2, ABCB9
